A KEGG ortholog group

Functional classification:
KEGG Orthology (KO) > Not Included in Pathway or Brite > Poorly characterized > Function unknown

The ortholog described above: uncharacterized protein
KEGG ortholog K06871

Genes in model organisms:
Escherichia coli K-12 MG1655: ydeM, yidF, aslB
Synechocystis sp. PCC 6803: aslB

Cross-references:
COG: COG0641

References:
Cheng Q et al. A locus that contributes to colonization of the intestinal tract by Bacteroides thetaiotaomicron contains a single regulatory gene (chuR) that links two polysaccharide utilization pathways. J Bacteriol 174:7185-93 (1992) PMID:1429442
